Silicon Dioxide (part 5 of 5)
Mus musculus, Comparative Toxicogenomics Database, MeSH D012822

- neo-gambogic acid inhibits the reaction [Silicon Dioxide results in increased fibroblast activation], in Fibroblasts, Cell Line (PMID 27616297)
- Silicon Dioxide results in increased fibroblast activation, in Lung, Fibroblasts (PMID 27616297)
- Silicon Dioxide results in increased fibroblast activation, in Fibroblasts, Cell Line (PMID 27616297)
- ferulic acid inhibits the reaction [[Silicon Dioxide affects glutathione metabolic process] which results in decreased abundance of Glutathione], in Lung (PMID 33428986)
- Silicon Dioxide affects glutathione metabolic process, in Lung (PMID 33428986)
- Silicon Dioxide affects glutathione metabolic process, in RAW 264.7 Cells, Macrophages (PMID 37075931)
- [Silicon Dioxide affects glutathione metabolic process] which results in decreased abundance of Glutathione, in Lung (PMID 33428986)
- [Silicon Dioxide affects glutathione metabolic process] which results in decreased abundance of Glutathione, in RAW 264.7 Cells, Macrophages (PMID 37075931)
- Silicon Dioxide inhibits the reaction [[erastin affects glutathione metabolic process] which results in increased abundance of Glutathione], in RAW 264.7 Cells, Macrophages (PMID 37075931)
- Silicon Dioxide inhibits the reaction [[ferrostatin-1 affects glutathione metabolic process] which results in increased abundance of Glutathione], in RAW 264.7 Cells, Macrophages (PMID 37075931)
- Silicon Dioxide inhibits the reaction [[N-butyloxycarbonyl-methionyl-aspartyl-glycyl-cysteinyl-glutamyl-leucine affects glutathione metabolic process] which results in increased abundance of Glutathione], in RAW 264.7 Cells, Macrophages (PMID 37075931)
- Silicon Dioxide promotes the reaction [[WNT5A protein affects glutathione metabolic process] which results in decreased abundance of Glutathione], in RAW 264.7 Cells, Macrophages (PMID 37075931)
- ferulic acid inhibits the reaction [[Silicon Dioxide results in increased inflammatory response] which results in increased leukocyte migration], in Lung, Leukocytes (PMID 33428986)
- ferulic acid inhibits the reaction [[Silicon Dioxide results in increased inflammatory response] which results in increased lymphocyte migration], in Lung, Lymphocytes (PMID 33428986)
- ferulic acid inhibits the reaction [[Silicon Dioxide results in increased inflammatory response] which results in increased macrophage migration], in Lung, Macrophages (PMID 33428986)
- ferulic acid inhibits the reaction [[Silicon Dioxide results in increased inflammatory response] which results in increased neutrophil migration], in Lung, Neutrophils (PMID 33428986)
- iCpG-ODN inhibits the reaction [[Silicon Dioxide results in increased inflammatory response] which results in increased neutrophil migration], in Lung (PMID 34170461)
- Silicon Dioxide results in increased inflammatory response, in Lung (PMID 33428986, 33482250, 34170461)
- [Silicon Dioxide results in increased inflammatory response] which results in increased leukocyte migration, in Lung, Leukocytes (PMID 33428986)
- [Silicon Dioxide results in increased inflammatory response] which results in increased lymphocyte migration, in Lung, Lymphocytes (PMID 33428986)
- [Silicon Dioxide results in increased inflammatory response] which results in increased macrophage migration, in Lung (PMID 33428986, 34843873)
- [Silicon Dioxide results in increased inflammatory response] which results in increased neutrophil migration, in Lung, Neutrophils (PMID 33428986)
- [Silicon Dioxide results in increased inflammatory response] which results in increased neutrophil migration, in Lung (PMID 34170461)
- TLR9 protein affects the reaction [[Silicon Dioxide results in increased inflammatory response] which results in increased neutrophil migration], in Lung (PMID 34170461)
- Silicon Dioxide analog results in increased lactate dehydrogenase activity, in Bone Marrow, Dendritic Cells, Cells, Cultured (PMID 27311643)
- Silicon Dioxide results in increased leukocyte chemotaxis involved in inflammatory response, in Lung (PMID 26345256)
- AGER protein affects the reaction [Silicon Dioxide results in increased leukocyte migration involved in inflammatory response], in Lung (PMID 39800143)
- GAS6 protein affects the reaction [Silicon Dioxide results in increased leukocyte migration involved in inflammatory response], in Lung (PMID 31284023)
- Glycyrrhizic Acid inhibits the reaction [Silicon Dioxide results in increased leukocyte migration involved in inflammatory response], in Lung (PMID 39800143)
- MERTK protein affects the reaction [Silicon Dioxide results in increased leukocyte migration involved in inflammatory response], in Lung (PMID 31284023)
- PINK1 protein inhibits the reaction [Silicon Dioxide results in increased leukocyte migration involved in inflammatory response], in Lung (PMID 36309172)
- Silicon Dioxide results in increased leukocyte migration involved in inflammatory response, in Lung (PMID 26955063, 30698894, 31284023)
- Silicon Dioxide results in increased leukocyte migration involved in inflammatory response, in Cerebellum (PMID 39362619)
- SPP1 gene mutant form inhibits the reaction [Silicon Dioxide results in increased leukocyte migration involved in inflammatory response], in Lung (PMID 26955063)
- Vitamin D inhibits the reaction [Silicon Dioxide results in increased leukocyte migration involved in inflammatory response], in Lung (PMID 30698894)
- ferulic acid inhibits the reaction [[Silicon Dioxide affects lipid catabolic process] which results in increased abundance of Malondialdehyde], in Lung (PMID 33428986)
- Silicon Dioxide affects lipid catabolic process, in Lung (PMID 33428986)
- [Silicon Dioxide affects lipid catabolic process] which results in increased abundance of Malondialdehyde, in Lung (PMID 33428986)
- Malondialdehyde inhibits the reaction [[Silicon Dioxide results in increased lipid oxidation] which results in increased abundance of Malondialdehyde], in RAW 264.7 Cells, Macrophages (PMID 37075931)
- Silicon Dioxide results in increased lipid oxidation, in RAW 264.7 Cells, Macrophages (PMID 37075931)
- [Silicon Dioxide results in increased lipid oxidation] which results in increased abundance of Malondialdehyde, in RAW 264.7 Cells, Macrophages (PMID 37075931)
- PINK1 protein inhibits the reaction [Silicon Dioxide results in increased lymphocyte migration], in Lung, Lymphocytes (PMID 36309172)
- Silicon Dioxide results in increased lymphocyte migration, in Lung, Lymphocytes (PMID 36309172)
- Silicon Dioxide results in increased lysosomal lumen pH elevation, in RAW 264.7 Cells (PMID 29203145)
- Silicon Dioxide results in decreased lysosomal membrane organization, in Pulmonary Alveoli, Macrophages, Cell Line, Lysosomes (PMID 34170461)
- GAS6 protein affects the reaction [Silicon Dioxide results in increased macrophage migration], in Lung (PMID 31284023)
- MERTK protein affects the reaction [Silicon Dioxide results in increased macrophage migration], in Lung (PMID 31284023)
- necrostatin-1 affects the reaction [Silicon Dioxide results in increased macrophage migration], in Lung (PMID 34843873)
- PINK1 protein inhibits the reaction [Silicon Dioxide results in increased macrophage migration], in Lung, Macrophages (PMID 36309172)
- Silicon Dioxide results in increased macrophage migration, in Lung (PMID 31284023, 34843873)
- Silicon Dioxide results in increased macrophage migration, in Lung, Macrophages (PMID 36309172)
- ferulic acid inhibits the reaction [Silicon Dioxide results in increased mast cell migration], in Lung (PMID 33428986)
- Silicon Dioxide results in increased mast cell migration, in Lung (PMID 33428986)
- 3-methyladenine promotes the reaction [Silicon Dioxide analog results in increased membrane disassembly], in RAW 264.7 Cells (PMID 28161448)
- Silicon Dioxide analog results in increased membrane disassembly, in RAW 264.7 Cells (PMID 28161448)
- Silicon Dioxide results in increased mitochondrial DNA replication, in Lung, Macrophages (PMID 34170461)
- 1,2-Dihydroxybenzene-3,5-Disulfonic Acid Disodium Salt inhibits the reaction [Silicon Dioxide results in increased necrotic cell death], in Pulmonary Alveoli, Macrophages, Cells, Cultured (PMID 34170461)
- 6-hydroxy-2,5,7,8-tetramethylchroman-2-carboxylic acid inhibits the reaction [Silicon Dioxide results in increased necrotic cell death], in Pulmonary Alveoli, Macrophages, Cells, Cultured (PMID 34170461)
- Acetylcysteine inhibits the reaction [Silicon Dioxide results in increased necrotic cell death], in Pulmonary Alveoli, Macrophages, Cells, Cultured (PMID 34170461)
- Adenosine inhibits the reaction [Silicon Dioxide results in increased necrotic cell death], in Pulmonary Alveoli, Macrophages, Cells, Cultured (PMID 34170461)
- CA 074 methyl ester inhibits the reaction [Silicon Dioxide results in increased necrotic cell death], in Pulmonary Alveoli, Macrophages, Cells, Cultured (PMID 34170461)
- Glucose inhibits the reaction [Silicon Dioxide results in increased necrotic cell death], in Pulmonary Alveoli, Macrophages, Cells, Cultured (PMID 34170461)
- Silicon Dioxide results in increased necrotic cell death, in Pulmonary Alveoli, Macrophages, Cells, Cultured (PMID 34170461)
- Silicon Dioxide results in increased necrotic cell death, in Pulmonary Alveoli, Macrophages, Cell Line (PMID 34170461)
- Silicon Dioxide results in increased necrotic cell death, in RAW 264.7 Cells (PMID 34170461)
- Silicon Dioxide results in increased necrotic cell death, in Peritoneum, Macrophages, Cells, Cultured (PMID 34170461)
- Silicon Dioxide results in increased necrotic cell death, in Pulmonary Alveoli, Macrophages (PMID 34170461)
- Silicon Dioxide results in increased necrotic cell death, in Cerebellum, Neurons (PMID 39362619)
- Sodium deficiency inhibits the reaction [Silicon Dioxide results in increased necrotic cell death], in Pulmonary Alveoli, Macrophages, Cell Line (PMID 34170461)
- Silicon Dioxide results in increased negative regulation of cell population proliferation, in RAW 264.7 Cells (PMID 29203145)
- Silicon Dioxide results in increased negative regulation of lysosomal protein catabolic process, in RAW 264.7 Cells (PMID 29203145)
- PINK1 protein inhibits the reaction [Silicon Dioxide results in increased neutrophil migration], in Lung, Neutrophils (PMID 36309172)
- Silicon Dioxide results in increased neutrophil migration, in Lung, Neutrophils (PMID 36309172)
- [MIR6236 results in decreased expression of TRIM32 protein] promotes the reaction [Silicon Dioxide results in increased positive regulation of apoptotic process], in Lung, Pulmonary Alveoli, Macrophages, Alveolar, Cell Line (PMID 39742911)
- Silicon Dioxide results in increased positive regulation of apoptotic process, in Lung, Pulmonary Alveoli, Macrophages, Alveolar, Cell Line (PMID 39742911)
- TRIM32 protein inhibits the reaction [Silicon Dioxide results in increased positive regulation of apoptotic process], in Lung, Pulmonary Alveoli, Macrophages, Alveolar, Cell Line (PMID 39742911)
- Silicon Dioxide results in increased positive regulation of ATP biosynthetic process, in RAW 264.7 Cells (PMID 29203145)
- GAS6 gene mutant form inhibits the reaction [Silicon Dioxide results in increased positive regulation of autophagosome assembly], in Lung (PMID 33232774)
- MERTK gene mutant form inhibits the reaction [Silicon Dioxide results in increased positive regulation of autophagosome assembly], in Lung (PMID 33232774)
- Silicon Dioxide results in increased positive regulation of autophagosome assembly, in Lung (PMID 33232774)
- Silicon Dioxide results in increased positive regulation of cell death, in Macrophages, Cell Line (PMID 25735930)
- IL1B protein affects the reaction [Silicon Dioxide affects positive regulation of collagen biosynthetic process], in Lung (PMID 23640035)
- MIR125A mRNA inhibits the reaction [Silicon Dioxide results in increased positive regulation of collagen biosynthetic process], in Lung (PMID 30658076)
- Silicon Dioxide affects positive regulation of collagen biosynthetic process, in Lung (PMID 23640035)
- Silicon Dioxide results in increased positive regulation of collagen biosynthetic process, in Lung (PMID 26345256, 30453980, 30658076)
- Aspirin inhibits the reaction [Silicon Dioxide results in increased positive regulation of DNA-binding transcription factor activity], in Epidermis, Cell Line (PMID 26368635)
- CAT protein inhibits the reaction [Silicon Dioxide results in increased positive regulation of DNA-binding transcription factor activity], in Epidermis, Cell Line (PMID 26368635)
- Silicon Dioxide results in increased positive regulation of DNA-binding transcription factor activity, in Lung (PMID 26368635)
- Silicon Dioxide results in increased positive regulation of DNA-binding transcription factor activity, in Epidermis, Cell Line (PMID 26368635)
- MIR200C mRNA inhibits the reaction [Silicon Dioxide results in increased positive regulation of epithelial to mesenchymal transition], in Lung (PMID 29113749)
- Silicon Dioxide results in increased positive regulation of epithelial to mesenchymal transition, in Lung (PMID 29113749)
- Silicon Dioxide results in increased positive regulation of exosomal secretion, in RAW 264.7 Cells (PMID 36075289)
- MIR125A mRNA inhibits the reaction [Silicon Dioxide results in increased positive regulation of extracellular matrix assembly], in Lung (PMID 30658076)
- Silicon Dioxide results in increased positive regulation of extracellular matrix assembly, in Lung (PMID 30658076)
- HMGB1 protein promotes the reaction [[Silicon Dioxide results in increased secretion of HMGB1 protein] which results in increased positive regulation of fibroblast migration], in Fibroblasts, Cell Line (PMID 27616297)
- neo-gambogic acid inhibits the reaction [[Silicon Dioxide results in increased expression of HMGB1 protein] which results in increased positive regulation of fibroblast migration], in Fibroblasts, Cell Line (PMID 27616297)
- [Silicon Dioxide results in increased secretion of HMGB1 protein] which results in increased positive regulation of fibroblast migration, in Fibroblasts, Cell Line (PMID 27616297)
- IL1B protein affects the reaction [Silicon Dioxide affects positive regulation of inflammatory response], in Lung (PMID 23640035)
- Silicon Dioxide affects positive regulation of inflammatory response, in Lung (PMID 23640035)
- Silicon Dioxide affects positive regulation of interleukin-1 beta production, in Lung (PMID 23640035)
- IL1B protein affects the reaction [Silicon Dioxide affects positive regulation of interleukin-4 production], in Lung (PMID 23640035)
- Silicon Dioxide affects positive regulation of interleukin-4 production, in Lung (PMID 23640035)
- Silicon Dioxide results in increased positive regulation of macrophage activation, in Lung (PMID 30453980)
- SOD3 gene mutant form promotes the reaction [Silicon Dioxide results in increased positive regulation of macrophage activation], in Lung (PMID 30453980)
- HMGB1 protein promotes the reaction [Silicon Dioxide results in increased positive regulation of macrophage apoptotic process], in RAW 264.7 Cells (PMID 27616297)
- neo-gambogic acid inhibits the reaction [Silicon Dioxide results in increased positive regulation of macrophage apoptotic process], in RAW 264.7 Cells (PMID 27616297)
- Silicon Dioxide results in increased positive regulation of macrophage apoptotic process, in RAW 264.7 Cells (PMID 27616297)
- Silicon Dioxide results in increased positive regulation of macrophage chemotaxis, in Lung (PMID 30453980)
- SOD3 gene mutant form promotes the reaction [Silicon Dioxide results in increased positive regulation of macrophage chemotaxis], in Lung (PMID 30453980)
- Silicon Dioxide results in increased positive regulation of neutrophil extravasation, in Lung (PMID 30453980)
- SOD3 gene mutant form promotes the reaction [Silicon Dioxide results in increased positive regulation of neutrophil extravasation], in Lung (PMID 30453980)
- Silicon Dioxide results in increased positive regulation of p38MAPK cascade, in RAW 264.7 Cells (PMID 27616297)
- Silicon Dioxide results in increased positive regulation of phagocytosis, in RAW 264.7 Cells (PMID 29203145)
- Silicon Dioxide results in increased positive regulation of reactive oxygen species biosynthetic process, in RAW 264.7 Cells (PMID 29203145)
- IL1B protein affects the reaction [Silicon Dioxide affects positive regulation of tumor necrosis factor production], in Lung (PMID 23640035)
- Silicon Dioxide affects positive regulation of tumor necrosis factor production, in Lung (PMID 23640035)
- 1,2-Dihydroxybenzene-3,5-Disulfonic Acid Disodium Salt inhibits the reaction [Silicon Dioxide results in decreased P-type sodium:potassium-exchanging transporter activity], in Pulmonary Alveoli, Macrophages, Cells, Cultured (PMID 34170461)
- 6-hydroxy-2,5,7,8-tetramethylchroman-2-carboxylic acid inhibits the reaction [Silicon Dioxide results in decreased P-type sodium:potassium-exchanging transporter activity], in Pulmonary Alveoli, Macrophages, Cells, Cultured (PMID 34170461)
- Acetylcysteine inhibits the reaction [Silicon Dioxide results in decreased P-type sodium:potassium-exchanging transporter activity], in Pulmonary Alveoli, Macrophages, Cells, Cultured (PMID 34170461)
- Adenosine inhibits the reaction [Silicon Dioxide results in decreased P-type sodium:potassium-exchanging transporter activity], in Pulmonary Alveoli, Macrophages, Cells, Cultured (PMID 34170461)
- Glucose inhibits the reaction [Silicon Dioxide results in decreased P-type sodium:potassium-exchanging transporter activity], in Pulmonary Alveoli, Macrophages, Cells, Cultured (PMID 34170461)
- Silicon Dioxide results in decreased P-type sodium:potassium-exchanging transporter activity, in Pulmonary Alveoli, Macrophages, Cells, Cultured (PMID 34170461)
- Silicon Dioxide results in decreased P-type sodium:potassium-exchanging transporter activity, in Pulmonary Alveoli, Macrophages (PMID 34170461)
- 3-(5-(2,3-dichlorophenyl)-1H-tetrazol-1-yl)methylpyridine inhibits the reaction [Silicon Dioxide analog results in increased reactive oxygen species biosynthetic process], in Bone Marrow, Dendritic Cells, Cells, Cultured (PMID 27311643)
- Acetylcysteine inhibits the reaction [Silicon Dioxide analog results in increased reactive oxygen species biosynthetic process], in Bone Marrow, Dendritic Cells, Cells, Cultured (PMID 27311643)
- Silicon Dioxide analog results in increased reactive oxygen species biosynthetic process, in Bone Marrow, Dendritic Cells, Cells, Cultured (PMID 27311643)
- 1,2-Dihydroxybenzene-3,5-Disulfonic Acid Disodium Salt inhibits the reaction [[Silicon Dioxide affects reactive oxygen species metabolic process] which results in increased abundance of Reactive Oxygen Species], in Pulmonary Alveoli, Macrophages, Cells, Cultured (PMID 34170461)
- 3-(5-(2,3-dichlorophenyl)-1H-tetrazol-1-yl)methylpyridine inhibits the reaction [Silicon Dioxide analog results in increased reactive oxygen species metabolic process], in Kupffer Cells, Cell Line (PMID 24685903)
- 6-hydroxy-2,5,7,8-tetramethylchroman-2-carboxylic acid inhibits the reaction [[Silicon Dioxide affects reactive oxygen species metabolic process] which results in increased abundance of Reactive Oxygen Species], in Pulmonary Alveoli, Macrophages, Cells, Cultured (PMID 34170461)
- Acetylcysteine inhibits the reaction [[Silicon Dioxide affects reactive oxygen species metabolic process] which results in increased abundance of Reactive Oxygen Species], in Pulmonary Alveoli, Macrophages, Cells, Cultured (PMID 34170461)
- Acetylcysteine inhibits the reaction [[Silicon Dioxide affects reactive oxygen species metabolic process] which results in increased abundance of Reactive Oxygen Species], in Cerebellum, Astrocytes, Cell Line (PMID 39362619)
- CA 074 methyl ester inhibits the reaction [[Silicon Dioxide affects reactive oxygen species metabolic process] which results in increased abundance of Reactive Oxygen Species], in Pulmonary Alveoli, Macrophages, Cell Line (PMID 34170461)
- diphenyleneiodonium inhibits the reaction [Silicon Dioxide analog results in increased reactive oxygen species metabolic process], in Kupffer Cells, Cell Line (PMID 24685903)
- Silicon Dioxide affects reactive oxygen species metabolic process, in Pulmonary Alveoli, Macrophages, Cell Line (PMID 34170461)
- Silicon Dioxide affects reactive oxygen species metabolic process, in Pulmonary Alveoli, Macrophages (PMID 34170461)
- Silicon Dioxide affects reactive oxygen species metabolic process, in Pulmonary Alveoli, Macrophages, Cells, Cultured (PMID 34170461)
- Silicon Dioxide affects reactive oxygen species metabolic process, in RAW 264.7 Cells, Macrophages (PMID 37075931)
- Silicon Dioxide affects reactive oxygen species metabolic process, in Cerebellum, Astrocytes, Cell Line (PMID 39362619)
- [Silicon Dioxide affects reactive oxygen species metabolic process] which results in increased abundance of Reactive Oxygen Species, in Pulmonary Alveoli, Macrophages, Cell Line (PMID 34170461)
- [Silicon Dioxide affects reactive oxygen species metabolic process] which results in increased abundance of Reactive Oxygen Species, in Pulmonary Alveoli, Macrophages (PMID 34170461)
- [Silicon Dioxide affects reactive oxygen species metabolic process] which results in increased abundance of Reactive Oxygen Species, in Pulmonary Alveoli, Macrophages, Cells, Cultured (PMID 34170461)
- [Silicon Dioxide affects reactive oxygen species metabolic process] which results in increased abundance of Reactive Oxygen Species, in RAW 264.7 Cells, Macrophages (PMID 37075931)
- [Silicon Dioxide affects reactive oxygen species metabolic process] which results in increased abundance of Reactive Oxygen Species, in Cerebellum, Astrocytes, Cell Line (PMID 39362619)
- Silicon Dioxide analog results in increased reactive oxygen species metabolic process, in Kupffer Cells, Cell Line (PMID 24685903)
- Silicon Dioxide analog results in increased reactive oxygen species metabolic process, in Neurons, Cell Line, Tumor (PMID 24831964)
- IL1B protein affects the reaction [Silicon Dioxide results in increased regulation of chemokine (C-X-C motif) ligand 2 production], in Lung (PMID 23640035)
- Silicon Dioxide results in increased regulation of chemokine (C-X-C motif) ligand 2 production, in Lung (PMID 23640035)
- CA 074 methyl ester inhibits the reaction [Silicon Dioxide affects regulation of mitochondrial membrane potential], in Pulmonary Alveoli, Macrophages, Cells, Cultured, Intracellular Space (PMID 34170461)
- Silicon Dioxide affects regulation of mitochondrial membrane potential, in Pulmonary Alveoli, Macrophages, Cells, Cultured, Intracellular Space (PMID 34170461)
- Silicon Dioxide affects regulation of mitochondrial membrane potential, in Pulmonary Alveoli, Macrophages, Cell Line (PMID 34170461)
- Silicon Dioxide analog results in increased regulation of mitochondrial membrane potential, in Testis, Cell Line (PMID 26263183)
- IL1B protein affects the reaction [Silicon Dioxide affects regulation of T-helper 1 cell cytokine production], in Lung (PMID 23640035)
- Silicon Dioxide affects regulation of T-helper 1 cell cytokine production, in Lung (PMID 23640035)
- IL1B protein affects the reaction [Silicon Dioxide affects regulation of T-helper 2 cell cytokine production], in Lung (PMID 23640035)
- Silicon Dioxide affects regulation of T-helper 2 cell cytokine production, in Lung (PMID 23640035)
- Silicon Dioxide results in increased RNA methylation, in Lung, Epithelial Cells, Cell Line (PMID 37979906)
- Silicon Dioxide results in increased RNA methylation, in Lung (PMID 37979906)
- Silicon Dioxide results in decreased superoxide dismutase activity, in Cerebellum (PMID 39362619)
- GREM1 protein inhibits the reaction [Silicon Dioxide results in increased T cell extravasation], in Lung, T-Lymphocytes (PMID 27428020)
- Silicon Dioxide results in increased T cell extravasation, in Lung, T-Lymphocytes (PMID 27428020)
- IL1B protein affects the reaction [Silicon Dioxide results in increased type II interferon production], in Lung (PMID 23640035)
- Silicon Dioxide results in increased type II interferon production, in Lung (PMID 23640035)
- HECTD1 protein inhibits the reaction [Silicon Dioxide results in increased wound healing, spreading of cells], in Lung, Microvessels, Cell Line (PMID 34979141)
- Silicon Dioxide results in increased wound healing, spreading of cells, in Lung, Microvessels, Cell Line (PMID 34979141)
